MNXR118709: very-long-chain 3-oxoacyl-CoA reductase

Reaction: (3R)-hydroxy-(11Z)-eicosenoyl-CoA (MNXM145825) + NADP(+) (MNXM5) = 3-oxo-(11Z)-eicosenoyl-CoA (MNXM163188) + H(+) (MNXM1) + NADPH (MNXM738702)
Mass and charge balanced.
Compounds:
- (3R)-hydroxy-(11Z)-eicosenoyl-CoA (MNXM145825; chebi:76387), C41H68N7O18P3S, charge -4, SMILES CCCCCCCC/C=C\CCCCCCC[C@@H](O)CC(=O)SCCNC(=O)CCNC(=O)[C@H](O)C(C)(C)COP(=O)([O-])OP(=O)([O-])OC[C@H]1O[C@@H](N2C=NC3=C2N=CN=C3N)[C@H](O)[C@@H]1OP(=O)([O-])[O-]
- NADP(+) (MNXM5; chebi:58349), C21H25N7O17P3, charge -3, SMILES NC(=O)C1=CC=C[N+]([C@@H]2O[C@H](COP(=O)([O-])OP(=O)([O-])OC[C@H]3O[C@@H](N4C=NC5=C4N=CN=C5N)[C@H](OP(=O)([O-])[O-])[C@@H]3O)[C@@H](O)[C@H]2O)=C1
- 3-oxo-(11Z)-eicosenoyl-CoA (MNXM163188; chebi:74011), C41H66N7O18P3S, charge -4, SMILES CCCCCCCC/C=C\CCCCCCCC(=O)CC(=O)SCCNC(=O)CCNC(=O)[C@H](O)C(C)(C)COP(=O)([O-])OP(=O)([O-])OC[C@H]1O[C@@H](N2C=NC3=C2N=CN=C3N)[C@H](O)[C@@H]1OP(=O)([O-])[O-]
- H(+) (MNXM1; mnx:PROTON), H, charge 1, SMILES [H+]
- NADPH (MNXM738702; chebi:57783), C21H26N7O17P3, charge -4, SMILES NC(=O)C1=CN([C@@H]2O[C@H](COP(=O)([O-])OP(=O)([O-])OC[C@H]3O[C@@H](N4C=NC5=C4N=CN=C5N)[C@H](OP(=O)([O-])[O-])[C@@H]3O)[C@@H](O)[C@H]2O)C=CC1
EC numbers: 1.1.1.330 (very-long-chain 3-oxoacyl-CoA reductase)

The same reaction in each source database:
- MetaCyc RXN-14484: 3R-hydroxy-(11Z)-eicos-11-enoyl-CoA + NADP+ <= (11Z)-3-oxoicosa-11-enoyl-CoA + NADPH + H+
- Rhea 39243: 3-oxo-(11Z)-eicosenoyl-CoA + NADPH + H(+) = (3R)-hydroxy-(11Z)-eicosenoyl-CoA + NADP(+)
- ModelSEED rxn42366: NADP + 3R-hydroxy-(11Z)-eicos-11-enoyl-CoA = NADPH + H+ + 3-oxo-(11Z)-eicos-11-enoyl-CoA
